Reaction: (S)-carvone (MNXM1370993) + Reduced 2,6-Dichlorophenolindophenol (MNXM3706) = 2,6-dichloroindophenol (MNXM4271) + (1S,5S)-carveol (MNXM4886)
Mass and charge balanced.
Compounds:
- (S)-carvone (MNXM1370993; chebi:15399), C10H14O, charge 0, SMILES C=C(C)[C@H]1CC=C(C)C(=O)C1
- Reduced 2,6-Dichlorophenolindophenol (MNXM3706; chebi:179421), C12H9Cl2NO2, charge 0, SMILES OC1=CC=C(NC2=CC(Cl)=C(O)C(Cl)=C2)C=C1
- 2,6-dichloroindophenol (MNXM4271; chebi:945), C12H7Cl2NO2, charge 0, SMILES O=C1C(Cl)=CC(=NC2=CC=C(O)C=C2)C=C1Cl
- (1S,5S)-carveol (MNXM4886; chebi:232), C10H16O, charge 0, SMILES C=C(C)[C@H]1CC=C(C)[C@@H](O)C1

The same reaction in each source database:
- ModelSEED: 2,6-dichloroindophenol + (4S,6S)-cis-Carveol = H+ + Reduced 2,6-Dichlorophenolindophenol + (+)-(S)-Carvone

Names: (4S,6S)-cis-carveol dehydrogenase; RXN-9401.c

Source identifiers: ModelSEED rxn25544
MetaNetX MNXR191761
